Target family: SLC47 family of multidrug and toxin extrusion transporters
Class: transporter

Members:
Multidrug and toxin extrusion: SLC47A1 (solute carrier family 47 member 1)
MATE2: SLC47A2 (solute carrier family 47 member 2)